Left side:
- N(6)-methyl-L-lysyl-[citrate synthase]: GENERIC:14213; reactive part N(6)-methyl-L-lysine residue (CHEBI:61929)
- S-adenosyl-L-methionine [S-adenosyl-L-methionine zwitterion]: CHEBI:59789; formula C15H23N6O5S, charge 1; SMILES C[S+](CC[C@H]([NH3+])C(=O)[O-])C[C@H]1O[C@@H](n2cnc3c(N)ncnc32)[C@H](O)[C@@H]1O
Right side:
- N(6),N(6)-dimethyl-L-lysyl-[citrate synthase]: GENERIC:14214; reactive part N(6),N(6)-dimethyl-L-lysine residue (CHEBI:61976)
- S-adenosyl-L-homocysteine [S-adenosyl-L-homocysteine zwitterion]: CHEBI:57856; formula C14H20N6O5S, charge 0; SMILES Nc1ncnc2c1ncn2[C@@H]1O[C@H](CSCC[C@H]([NH3+])C(=O)[O-])[C@@H](O)[C@H]1O
- H(+) [hydron]: CHEBI:15378; formula H, charge 1; SMILES [H+]
Reaction SMILES (left to right): *N[C@@H](CCCC[NH2+]C)C(*)=O.C[S+](CC[C@H]([NH3+])C(=O)[O-])C[C@H]1O[C@@H](N2C=NC3=C2N=CN=C3N)[C@H](O)[C@@H]1O>>*N[C@@H](CCCC[NH+](C)C)C(*)=O.NC1=NC=NC2=C1N=CN2[C@@H]1O[C@H](CSCC[C@H]([NH3+])C(=O)[O-])[C@@H](O)[C@H]1O.[H+]
Status: approved, chemically balanced.

Enzymes curated in Swiss-Prot (3 proteins, 3 organisms):
- Homo sapiens (Human): CSKMT, Citrate synthase-lysine N-methyltransferase CSKMT, mitochondrial (A8MUP2; experimental; PMID:28887308)
- Danio rerio (Zebrafish) (Brachydanio rerio): cskmt, Citrate synthase-lysine N-methyltransferase CSKMT, mitochondrial (Q501S4; by similarity)
- Pongo abelii (Sumatran orangutan) (Pongo pygmaeus abelii): CSKMT, Citrate synthase-lysine N-methyltransferase CSKMT, mitochondrial (Q5RCI5; by similarity)

Literature: PMID:28391595, PMID:28887308

These participants make up RHEA:55548: N(6)-methyl-L-lysyl-[citrate synthase] + S-adenosyl-L-methionine = N(6),N(6)-dimethyl-L-lysyl-[citrate synthase] + S-adenosyl-L-homocysteine + H(+)
Specific form of: N(6)-methyl-L-lysyl-[protein] + S-adenosyl-L-methionine = N(6),N(6)-dimethyl-L-lysyl-[protein] + S-adenosyl-L-homocysteine + H(+) (RHEA:54196)
